A KEGG ortholog group

Reactions catalysed
- AMP + H2O <=> Adenine + D-Ribose 5-phosphate (R00182)
- CMP + H2O <=> Cytosine + D-Ribose 5-phosphate (R00510)
- UMP + H2O <=> Uracil + D-Ribose 5-phosphate (R12955)
- dTMP + H2O <=> Thymine + 2-Deoxy-D-ribose 1-phosphate (R12956)

Pathways
- Purine metabolism (map00230)
- Pyrimidine metabolism (map00240)
- Metabolic pathways (map01100)
- Nucleotide metabolism (map01232)

Functional classification
- Enzymes > 3. Hydrolases > 3.2  Glycosylases > 3.2.2  Hydrolysing N-glycosyl compounds > 3.2.2.10  pyrimidine-5'-nucleotide nucleosidase

The ortholog described above: pyrimidine/purine-5'-nucleotide nucleosidase
KEGG ortholog K06966
Symbol: ppnN
EC: 3.2.2.10, 3.2.2.-

Genes in model organisms
- Escherichia coli K-12 MG1655: ppnN
- Pseudomonas aeruginosa PAO1: PA4115

Cross-references
- COG: COG1611
- GO: 0047405

References
- Sevin DC et al. Nontargeted in vitro metabolomics for high-throughput identification of novel enzymes in Escherichia coli. Nat Methods 14:187-194 (2017) doi:10.1038/nmeth.4103
